MNXR148922: dihydrosanguinarine 10-monooxygenase

Reaction: dihydrosanguinarine + a reduced flavin + O2 = 10-hydroxydihydrosanguinarine + an oxidized flavin + H2O
Not balanced or not checked.
Compounds:
- dihydrosanguinarine (MNXM1821; chebi:17209), C20H15NO4, charge 0, SMILES CN1CC2=C(C=CC3=C2OCO3)C2=CC=C3C=C4OCOC4=CC3=C21
- a reduced flavin (MNXM728238; chebi:62787), C12H11N4O2*, charge 0, SMILES [*]N1C2=CC(C)=C(C)C=C2NC2=C1NC(=O)NC2=O
- O2 (MNXM735438; chebi:15379), O2, charge 0, SMILES O=O
- 10-hydroxydihydrosanguinarine (MNXM2311; chebi:15878), C20H15NO5, charge 0, SMILES CN1CC2=C(C(O)=CC3=C2OCO3)C2=C1C1=CC3=C(C=C1C=C2)OCO3
- an oxidized flavin (MNXM729100; chebi:60531), C12H8N4O2*, charge -1, SMILES [*]N1C2=CC(C)=C(C)C=C2N=C2C(=O)[N-]C(=O)N=C21
- H2O (WATER; mnx:WATER), H2O, charge 0, SMILES [H]O[H]
EC numbers: 1.14.14.100 (dihydrosanguinarine 10-monooxygenase)

The same reaction in each source database:
- MetaCyc 1.14.13.56-RXN: dihydrosanguinarine + dioxygen + a reduced [NADPH-hemoprotein reductase] => 10-hydroxydihydrosanguinarine + H2O + an oxidized [NADPH-hemoprotein reductase]
